Pathway figure: Simplified scheme of SAM synthesis and its involvement in arsenic and DNA methylation
Paper: An Emerging Role for Epigenetic Dysregulation in Arsenic Toxicity and Carcinogenesis. Xuefeng Ren, et al. Environ Health Perspect. 2011 Jan;119(1):11-19. PMC3018488, F1
Text mining of the figure suggests these Mus musculus genes: oh, Mtr, As3mt, Hc

Caption: Simplified scheme of SAM synthesis and its involvement in arsenic and DNA methylation. The human arsenic metabolic pathway involves a series of methylation reactions; both arsenic metabolism and DNA methylation require SAM as the methyl donor. Here we show the intermediate steps of SAM synthesis and its involvement in the methylation of DNA and arsenic. Abbreviations: AS3MT, arsenic (+3 oxidation state) methyltransferase; ATP, Adenosine-5′-triphosphate; MAT1A, methionine adenosyltransferase I; MTR, 5-methyltetrahydrofolate-homocysteine methyltransferase; PPP, tripolyphosphate.
